Relations of Homo sapiens EEF2K in PhosphoSitePlus, through Pathway Commons

EEF2K controls phosphorylation of EEF2 [PMID 11500364, 12171600, 14709557, 15024086, 16083285, 16858730 and 53 more]; GSK3B [PMID 7980435, 8985174, 9722592, 10716737, 11035810, 11254732 and 341 more]; PKM [PMID 19764811, 23312004, 23911959, 24719451, 25159151, 32054489]; STAT3 [PMID 8626374, 9305919, 9724754, 10521505, 10542198, 10660304 and 401 more].
EEF2K has its phosphorylation controlled by CDK1 [PMID 11500363, 12171600, 14709557, 15024086, 18337751, 32645325]; MAPK11 [PMID 12171600, 14709557, 15024086, 25670349]; MAPK13 [PMID 11500363, 12171600, 14709557, 15024086, 18337751, 25670349 and 1 more]; MAPKAPK2 [PMID 12171600, 14709557, 15024086]; MTOR [PMID 19276368, 20071362, 21659604, 22115753, 22424773, 22496350 and 12 more]; PRKAA1 [PMID 14709557, 22669845, 23182879]; PRKAA2 [PMID 14709557, 22669845, 23182879]; RPS6KA1 [PMID 11500364, 12171600, 14709557, 15024086, 16858730, 19574224 and 9 more]; RPS6KB1 [PMID 11500364, 12171600, 14709557, 15024086, 15809305, 16858730 and 10 more]; RPS6KB2 [PMID 11500364, 12171600, 14709557, 15024086, 16858730, 19574224 and 9 more]; TRPM7 [PMID 14709557, 15024086, 20071362, 21112387, 21712546, 22216903 and 10 more].
EEF2K has its state changed by MAPK11 [PMID 12171600, 14709557, 15024086, 25670349]; MAPK13 [PMID 11500363, 12171600, 14709557, 15024086, 18337751, 25670349 and 1 more].